ZNF823 (zinc finger protein 823)
Signalling relations curated in SPIKE. Organism: Homo sapiens.

Interacts with: PAK1 (Y2H) [PMID 20936779]